Reaction: Periplasmic lipopolysaccharide group O:8 with a very long O antigen polysaccharide [side 1] = Periplasmic lipopolysaccharide group O:8 with a very long O antigen polysaccharide [side 2]
Mass and charge balanced. Transport between compartments.
Compounds:
- Periplasmic lipopolysaccharide group O:8 with a very long O antigen polysaccharide (MNXM1092202; biggM:LPS8_VL)

The same reaction in each source database:
- BiGG: Periplasmic lipopolysaccharide group O:8 with a very long O antigen polysaccharide [model boundary] = Periplasmic lipopolysaccharide group O:8 with a very long O antigen polysaccharide [extracellular]
- BiGG: Periplasmic lipopolysaccharide group O:8 with a very long O antigen polysaccharide [extracellular] = Periplasmic lipopolysaccharide group O:8 with a very long O antigen polysaccharide [periplasm]

Names: Lipopolysaccharide with a very long O-antigenconsisting of 15 repeat unitsgroup O:8 export; Lipopolysaccharide with very long O-antigen consisting of 100 repeat units group O:8 lpt translocase via ATP binding cassette

Source identifiers: BiGG EX_LPS8_VL_e, BiGG LPS8TVL
MetaNetX MNXR156582
